Pathway figure: Antiviral type I interferon (IFN) response pathway and known evasion mechanisms of orthohantaviruses
Paper: Puumala orthohantavirus: prevalence, biology, disease, animal models and recent advances in therapeutics development and structural biology. Alina Tscherne, et al. Front Immunol. 2025;16(NA). PMC12095308, F4
Possible Homo sapiens genes, matched automatically to the figure's text: TLR4, TRAF3, TBK1, MAVS, TRIM25, TLR3, IRF7, IRF3, TLR7, TLR8, TLR9, TRAF6, IRF9, IFNAR1, IFNAR2, TYK2, STAT1, STAT2

Caption: Antiviral type I interferon (IFN) response pathway and known evasion mechanisms of orthohantaviruses. Based on data from Hantaan orthohantavirus (HTNV) (127), Puumala orthohantavirus (PUUV) (128–131), Tula orthohantavirus (TULV) (128, 129, 131, 132) and Andes orthohantavirus (ANDV) (133–136). In infected cells, viral components or by-products, called pathogen-associated molecular patterns (PAMPs) are recognized by pathogen recognition receptors (PRRs), such as melanoma differentiation-associated gene 5 helicase (MDA-5), retinoic acid-inducible gene I helicase (RIG-I) or Toll-like receptors (TLRs). Receptor-ligand binding activates the type I IFN pathway resulting in the activation of TANK-binding kinase 1 (TBK1) and IkappaB kinase (IKK), which causes the phosphorylation and activation of IFN regulatory factors (IRF) 3/IRF7 and/or NfκB, leading to the expression of different type I IFNs. IFNs are released and bind to type I IFN receptors, thereby activating Janus kinase 1 (Jak1) and tyrosine kinase 2 (Tyk2). Once activated, the two proteins activate signal transducers and activators of transcription 1 and 2 (STAT1 and STAT2), which become phosphorylated and form a complex with IRF9, subsequently inducing the expression of different IFN-stimulated genes (ISGs). Hantaviruses evolved different immune evasion mechanisms to avoid detection by PRRs or interfere with downstream factors of the type I IFN pathway. These antagonisms are associated with hantavirus N (127, 133, 135–137), Gc/Gn (127, 132, 136) or NSs (128, 129, 131). MAVS, mitochondrial antiviral-signaling protein; STING, stimulator of interferon genes; TRIF, TIR-domain-containing adaptor inducing IFN-β; TRAM, TRIF-related adaptor molecule; TRAF, tumor necrosis factor receptor associated factor; TRIM, tripartite motif-containing; IFNAR, interferon α/β receptor. Created with BioRender.com
